A KEGG ortholog group

Pathways
* Axon guidance (map04360)

Functional classification
* KEGG Orthology (KO) > Brite Hierarchies > Protein families: signaling and cellular processes > GTP-binding proteins
* GTP-binding proteins > Small (monomeric) G-proteins > Rho Family > Others

This ortholog is Ras homolog gene family, member D.
KEGG ortholog K07530
Symbol: RHOD

Genes in model organisms
* Homo sapiens (human): RHOD
* Mus musculus (house mouse): Rhod
* Rattus norvegicus (rat): Rhod

References
* Murphy C et al. Endosome dynamics regulated by a Rho protein. Nature 384:427-32 (1996) PMID:8945468
